EC 2.4.1.207: xyloglucan:xyloglucosyl transferase (BRENDA) (part 6 of 15)
Reaction: breaks a beta-(1->4) bond in the backbone of a xyloglucan and transfers the xyloglucanyl segment on to O-4 of the non-reducing terminal glucose residue of an acceptor, which can be a xyloglucan or an oligosaccharide of xyloglucan

Substrates and products (continued):
- xyloglucan oligosaccharides + xyloglucan -> ?; Brassica oleracea var. botrytis, Vigna angularis, Oryza sativa [Henriksson 2003, Kaku 2004, Yokoyama 2004]
- xyloglucan oligosaccharides + xyloglucan -> ? (sulforhodamine-labeled xyloglucan-derived oligosaccharides, and tamarind-seed xyloglucan); Pisum sativum, Allium ampeloprasum, Daucus carota, Cucumis sativus, Tropaeolum majus, Piper sp., Lactuca sativa ssp. capitata [Farkas 2005]

Metals and ions:
- NaCl has hardly any effect on the activity; Betula pendula [Toikkanen 2007]
- TCH4 protein is not activated by Ca+ or other divalent cations; Arabidopsis thaliana [Purugganan 1997]
- the enzyme is activated by a wide variety of inorganic and organic salts; Brassica oleracea [Takeda 2004]
- Al3+ (best as chloride at lower concentrations around 0.1 mM, inhibitory at higher concentrations); Brassica oleracea [Takeda 2004]
- Ca2+ (10 mM, slightly activates); Pisum sativum [Fry 1992]
- Ca2+ (55% reduced activity at 1 mM); Betula pendula [Toikkanen 2007]
- Ca2+ (best as chloride at lower concentrations around 0.1 mM, inhibitory at higher concentrations); Brassica oleracea [Takeda 2004]
- Ca2+ (stimulates activity by 7-8% at 5-15 mM); Hordeum vulgare [Hrmova 2007]
- CaCl2 (the ability of cold-water-extractable, heat-stable polymers (CHPs) to solubilize XTHs from Arabidopsis cell walls is mimicked by NaCl and CaCl2. The effect plateaues above about 30 mM CaCl2, while the CHP effect does not plateau even at the highest concentration tested (1.8 mg/ml). The relative effect of CHP is greatest (34fold promotion) in the absence of CaCl2, but strong CHP effects (4.6 to 9.1fold promotion) and much higher absolute XET activities are still detected in the presence of 15 mM CaCl2, indicating synergy between CHP and the inorganic salt); Arabidopsis thaliana [Nguyen-Phan 2019]
- K+ (best at about 300 mM); Brassica oleracea [Takeda 2004]
- La3+ (best as chloride at lower concentrations around 0.1 mM, inhibitory at higher concentrations); Brassica oleracea [Takeda 2004]
- Mg2+ (10 mM, slightly activates); Pisum sativum [Fry 1992]
- Mg2+ (best as chloride at lower concentrations around 0.1 mM, inhibitory at higher concentrations); Brassica oleracea [Takeda 2004]
- Mn2+ (10 mM, slightly activates); Pisum sativum [Fry 1992]
- Na+ (best at about 300 mM); Brassica oleracea [Takeda 2004]
- NaCl (induces an increase in XTH30 expression and xyloglucan (XyG)-derived oligosaccharides (XLFG) in the wild-type); Arabidopsis thaliana [Yan 2019]
- NaCl (the ability of cold-water-extractable, heat-stable polymers (CHPs) to solubilize XTHs from Arabidopsis cell walls is mimicked by NaCl and CaCl2); Arabidopsis thaliana [Nguyen-Phan 2019]
- NH4+ (best at about 300 mM); Brassica oleracea [Takeda 2004]

Activators (+):
- At-XTH22 is strongly induced in response to mechanical perturbations such as wind or touch; Arabidopsis thaliana [Rose 2002]
- LeEXT gene encoding XET is induced by hormone treatments that elicites elongation of hypocotyl segments, e.g. treatment with auxin, brassinolide or 2,4-D; Solanum lycopersicum [Catala 1997]
- TCH4 protein is not activated by reducing agents, spermidine, spermine, glycerol or carboxymethylcellulose; Arabidopsis thaliana [Purugganan 1997]
- certain cold-water-extractable, heat-stable polymers (CHPs), e.g. from cauliflower florets, mung bean shoots, and Arabidopsis cell-suspension cultures, can re-solubilise the bound enzyme, re-activating it; Brassica oleracea var. botrytis, Vigna radiata, Arabidopsis thaliana [Sharples 2017]
- glycosylation is required for activity, deglycosylation results in 40% loss of activity; Brassica oleracea var. botrytis [Henriksson 2003]
- no activation by carboxymethylcellulose, non-oxidized xyloglucan, homo-galacturonic acid, and starch, overview; Brassica oleracea [Takeda 2004]
- strong positive correlation between gibberellic acid-enhanced length and extractable XET activity in internodes; Pisum sativum [Potter 1993]
- 2-mercaptoethanol (slightly activates); Pisum sativum [Fry 1992]
- acidic arabinogalactan protein (MW about 5000 Da, acidic polymers and/or other apoplastic ions are naturally occurring regulators of the enzyme activity in vivo, and may thus control cell wall assembly, loosening, and growth, composition overview); Brassica oleracea [Takeda 2004]
- alpha-naphthalene acetic acid; Dimocarpus longan [Feng 2008]
- ascorbate (10 mM, slightly activates); Pisum sativum [Fry 1992]
- bovine serum albumin (enhances activity by stabilizing TCH4 protein conformation); Arabidopsis thaliana [Purugganan 1997]
- dithiothreitol (30% increase of activity at 1 mM); Betula pendula [Toikkanen 2007]
- gibberellin; Zea mays [Genovesi 2008]
- Gum arabic (from Acacia sp., 0.02-0.4% w/v, activation of desalted enzyme, activation is increased in presence of suboptimal concentration of NaCl); Brassica oleracea [Takeda 2004]
- hypochlorite-oxidized xyloglucan (from tamarind, 0.02-0.4% w/v, activation of desalted enzyme, activation is increased in presence of suboptimal concentration of NaCl); Brassica oleracea [Takeda 2004]
- Pectin (from Citrus sp., 0.02-0.4% w/v, activation of desalted enzyme, activation is increased in presence of suboptimal concentration of NaCl); Brassica oleracea [Takeda 2004]
- spermidine (1 mM, slighly activates); Pisum sativum [Fry 1992]
- thidiazuron; Dimocarpus longan [Feng 2008]
- Urea (enhances activity of TCH4 protein); Arabidopsis thaliana [Purugganan 1997]
- XTH-activating factor (XAF, present in CHPs works by promoting (e.g. allosterically) XET activity or by re-solubilising sequestered XTH proteins); Brassica oleracea var. botrytis, Vigna radiata, Arabidopsis thaliana [Sharples 2017]
- XTH-activating factor (an endogenous cold-water-extractable, heat-stable polymer(s) (CHP) from cauliflower florets acts as an XTH-activating factor (XAF), promoting the XET activity of XTHs. The XTH-activating factors from plants desorb and thereby activate wall-bound XTHs. CHP specifically desorbed wall-bound XTHs, but not beta-glucosidases, phosphatases or peroxidases. CHP preparations from 25 angiosperms all possess XAF activity but have no consistent monosaccharide composition. Of 11 individual plant polymers tested, only gum arabic and tamarind xyloglucan are XAF-active, albeit less so than CHP. On gel-permeation chromatography, XAF-active cauliflower CHP elutes with a molecular weight of 7000-140000, although no specific sugar residue(s) co-elute exactly with XAF activity. Cauliflower XAF activity survives cold alkali and warm dilute TFA (which break ester and glycofuranosyl linkages, respectively), but is inactivated by hot 2 M TFA (which breaks glycopyranosyl linkages). Cauliflower XAF activity is remarkably stable to diverse glycanases and glycosidases, sugar composition of XAF-active CHPs from diverse plants and evaluation of XAF activity, detailed overview. The ability of CHP to solubilize XTHs from Arabidopsis cell walls is mimicked by NaCl and CaCl2. The effect plateaues above about 30 mM CaCl2, while the CHP effect does not plateau even at the highest concentration tested (1.8 mg/ml). The relative effect of CHP is greatest (34fold promotion) in the absence of CaCl2, but strong CHP effects (4.6 to 9.1fold promotion) and much higher absolute XET activities are still detected in the presence of 15 mM CaCl2, indicating synergy between CHP and the inorganic salt. Xyloglucan endoglucanase (XEG) shows some (moderate) ability to inactivate XAF. CHP has a stronger XAF effect on more dilute cell-wall suspensions); Arabidopsis thaliana [Nguyen-Phan 2019]
- xyloglucan oligosaccharides (xyloglucan oligosaccharides enhance enzyme activity); Vigna angularis [Kaku 2004]
- xyloglucan-derived oligosaccharide (stimulates, highest stimulating effect with the nonasaccharide Glc4Xyl3Gal2, lowest one with the pentasaccharide Glc3Xyl2); Tropaeolum majus [Sulova 1995]

Inhibitors (-):
- glycosylation is required for activity, deglycosylation results in 40% loss of activity; Brassica oleracea var. botrytis [Henriksson 2003]
- high-throughput fluorescent dot-blot screening to search for enzyme inhibitors in vitro, detailed overview. Of 4216 xenobiotics tested, with cellulose-bound xyloglucan as donor-substrate, 18 inhibit XET activity and 18 promote it (especially anthraquinones and flavonoids). No compounds promotes XET in quantitative assays with (cellulose-free) soluble xyloglucan as substrate, suggesting that promotion is dependent on enzyme-cellulose interactions. With cellulose-free xyloglucan as substrate, 22 XET-inhibitors are identified, especially compounds that generate singlet oxygen. Inhibitors include tannins, sulphydryl reagent,s and triphenylmethanes; Petroselinum sp. [Chormova 2015]
- not inhibited by 1 M fluoride, 1 M urea, 1 M DMSO, 300 mM borate, 100 mM EDTA, 100 mM Triton X-100; Brassica oleracea [Fry 1997]
- not inhibited by 10 mM D-gluconolactone, chelating agents, cello-oligosaccharides, cellopentaose; Pisum sativum [Fry 1992]
- the expression of SIXTHs and the activity of xyloglucan endotransglucosylase can be modulated in tomatoes infected by Penicillium expansum; the expression of SIXTHs and the activity of xyloglucan endotransglucosylase can be modulated in tomatoes infected by Penicillium expansum; the expression of SIXTHs and the activity of xyloglucan endotransglucosylase can be modulated in tomatoes infected by Penicillium expansum; the expression of SIXTHs and the activity of xyloglucan endotransglucosylase can be modulated in tomatoes infected by Penicillium expansum; the expression of SIXTHs and the activity of xyloglucan endotransglucosylase can be modulated in tomatoes infected by Penicillium expansum; the expression of SIXTHs and the activity of xyloglucan endotransglucosylase can be modulated in tomatoes infected by Penicillium expansum; the expression of SIXTHs and the activity of xyloglucan endotransglucosylase can be modulated in tomatoes infected by Penicillium expansum; the expression of SIXTHs and the activity of xyloglucan endotransglucosylase can be modulated in tomatoes infected by Penicillium expansum; the expression of SIXTHs and the activity of xyloglucan endotransglucosylase can be modulated in tomatoes infected by Penicillium expansum; the expression of SIXTHs and the activity of xyloglucan endotransglucosylase can be modulated in tomatoes infected by Penicillium expansum; the expression of SIXTHs and the activity of xyloglucan endotransglucosylase can be modulated in tomatoes infected by Penicillium expansum; the expression of SIXTHs and the activity of xyloglucan endotransglucosylase can be modulated in tomatoes infected by Penicillium expansum; Solanum lycopersicum [Miedes 2007]
- the xyloglucan endoglucanase (XEG) shows moderate inhibition of XTH-activating factor (XAF) activity. Cauliflower CHP exerts its XAF activity principally by (re-)solubilizing XTHs from surfaces (including cellulose, glass-fibre, glass and plastics) to which these enzymes tend to bind; Arabidopsis thaliana [Nguyen-Phan 2019]
- (-)-epicatechin gallate; Petroselinum sp. [Chormova 2015]
- (-)-epigallocatechin gallate (non-specific); Petroselinum sp. [Chormova 2015]
- (NH4)2SO4 (1 M, about 50% inhibition); Brassica oleracea [Fry 1997]
- 1-amino-4-hydroxy-2-methoxyanthracene-9,10-dione; Petroselinum sp. [Chormova 2015]
- 3-([3-(4-hydroxyphenyl)-3-oxopropanoyl]amino)-4-[methyl(octadecyl)amino]-benzoic acid; Petroselinum sp. [Chormova 2015]
- 4-([(4-methylphenyl)thio]methyl)-N-(2-pyridinylmethyl)benzamide; Petroselinum sp. [Chormova 2015]
- 4-chloromercuribenzoate; Petroselinum sp. [Chormova 2015]
- 4-O-methyl-glucuronoxylan; Brassica oleracea [Takeda 2004]
- 6-bromo-2-hydroxy-1Hbenzo[de]isoquinoline-1,3-(2H)-dione; Petroselinum sp. [Chormova 2015]
- Ag+ (1 mM); Actinidia deliciosa [Schröder 1998]
- Ag+ (1 mM; partial inhibition); Pisum sativum [Fry 1992]
- AlCl3 (inhibitory at concentrations above 0.1 mM); Brassica oleracea [Takeda 2004]
- alginate (alpha-carrageenan from red algae Gigartina ssp.); Brassica oleracea [Takeda 2004]
- aniline blue; Petroselinum sp. [Chormova 2015]
- ATP; Dianthus caryophyllus [Song 2007]
- baicalein; Petroselinum sp. [Chormova 2015]
- brilliant blue G (specific inhibition); Petroselinum sp. [Chormova 2015]
- Bromocresol green; Petroselinum sp. [Chormova 2015]
- bromocresol purple; Petroselinum sp. [Chormova 2015]
- CaCl2 (300 mM, about 50% inhibition); Brassica oleracea [Fry 1997]
- CaCl2 (inhibitory at concentrations above 0.1 mM); Brassica oleracea [Takeda 2004]
- Coomassie Brilliant Blue R250 (i.e. BB-R250, the parasite shows no preference towards inhibitor-coated petioles or control petioles, readily starting to develop haustoria on any of them. Sectioning and microscopical analysis of infection sites, that have progressed to the mature stage, reveal that approximately 1/3 of haustoria on 5 mM BB-R250-coated petioles have not been able to grow into the host tissue); Cuscuta reflexa [Olsen 2017]
- ebselen; Petroselinum sp. [Chormova 2015]
- eosin; Petroselinum sp. [Chormova 2015]
- erythrosin; Petroselinum sp. [Chormova 2015]
- ethanol (15%, about 3 M, about 50% inhibition of product formation); Brassica oleracea [Fry 1997]
- H2O2 (1 M, about 50% inhibition); Brassica oleracea [Fry 1997]
- hesperetin; Petroselinum sp. [Chormova 2015]
- Hg2+ (1 mM, partial inhibition); Pisum sativum [Fry 1992]
- Hg2+ (at least 10 mM); Actinidia deliciosa [Schröder 1998]
- homogalacturonan; Brassica oleracea [Takeda 2004]
- La3+ (10 mM, partial inhibition); Pisum sativum [Fry 1992]
- LaCl3 (inhibitory at 5 mM); Brassica oleracea [Takeda 2004]
- luteolin; Petroselinum sp. [Chormova 2015]
- m-digallic acid; Petroselinum sp. [Chormova 2015]
- Mg2+ (inhibits activity by 3-4% at 5-15 mM); Hordeum vulgare [Hrmova 2007]
- MgCl2 (inhibitory at concentrations above 0.1 mM); Brassica oleracea [Takeda 2004]
- Mycophenolic acid; Petroselinum sp. [Chormova 2015]
- N'-(1-E)-(5-bromofuran-2-yl)-methylidene-2-(3-methylphenoxy)-acetohydrazide; Petroselinum sp. [Chormova 2015]
- NaCl (1 M, about 50% inhibition); Brassica oleracea [Fry 1997]
- NaN3 (1 M, about 50% inhibition); Brassica oleracea [Fry 1997]
- Phenolphthalein; Petroselinum sp. [Chormova 2015]
- phenylmercuric acetate; Petroselinum sp. [Chormova 2015]
- phloretin; Petroselinum sp. [Chormova 2015]
- phosphate (300 mM, about 50% inhibition); Brassica oleracea [Fry 1997]
- Pyridine (300 mM, about 50% inhibition); Brassica oleracea [Fry 1997]
- retinoic acid; Petroselinum sp. [Chormova 2015]
- riboflavin (the riboflavin inhibitory effect is light-dependent, non-specific); Petroselinum sp. [Chormova 2015]
- Tannic acid; Petroselinum sp. [Chormova 2015]
- thiomersal; Petroselinum sp. [Chormova 2015]
- vulpinic acid (specific inhibition); Petroselinum sp. [Chormova 2015]
- Xylalpha(1-6)Glcbeta(1-4)(Galbeta(1-2)Xylalpha(1-6))Glcbeta(1-4)(Galbeta(1-2)Xylalpha(1-6))Glcbeta(1-4)Glc-ol (significant substrate inhibition of isoenzyme XTR9 at high concentrations; slight substrate inhibition of isoenzymes Meri-5 and EXGT at high concentrations); Arabidopsis thaliana [Campbell 1999]
- xyloglucan-derived oligosaccharide; Tropaeolum majus [Stratilova 2010]
- Zn2+ (10 mM, partial inhibition); Pisum sativum [Fry 1992]

IC50:
- 0.027 mM for eosin (pH 5.5, 20°C); Petroselinum sp. [Chormova 2015]
- 0.029 mM for riboflavin (pH 5.5, 20°C); Petroselinum sp. [Chormova 2015]
- 0.036 mM for erythrosin (pH 5.5, 20°C); Petroselinum sp. [Chormova 2015]
- 0.082 mM for Tannic acid (pH 5.5, 20°C); Petroselinum sp. [Chormova 2015]
- 0.15 mM for aniline blue (pH 5.5, 20°C); Petroselinum sp. [Chormova 2015]
- 0.27 mM for Bromocresol green (pH 5.5, 20°C); Petroselinum sp. [Chormova 2015]
- 0.31 mM for 4-chloromercuribenzoate (pH 5.5, 20°C); Petroselinum sp. [Chormova 2015]
- 0.38 mM for (-)-epigallocatechin gallate (pH 5.5, 20°C); Petroselinum sp. [Chormova 2015]
- 0.43 mM for (-)-epicatechin gallate (pH 5.5, 20°C); Petroselinum sp. [Chormova 2015]
- 0.47 mM for m-digallic acid (pH 5.5, 20°C); Petroselinum sp. [Chormova 2015]
- 0.52 mM for baicalein (pH 5.5, 20°C); Petroselinum sp. [Chormova 2015]
- 0.52 mM for Phenolphthalein (pH 5.5, 20°C); Petroselinum sp. [Chormova 2015]
- 0.58 mM for phloretin (pH 5.5, 20°C); Petroselinum sp. [Chormova 2015]
- 0.61 mM for hesperetin (pH 5.5, 20°C); Petroselinum sp. [Chormova 2015]
- 0.62 mM for vulpinic acid (pH 5.5, 20°C); Petroselinum sp. [Chormova 2015]
- 0.7 mM for luteolin (pH 5.5, 20°C); Petroselinum sp. [Chormova 2015]

KM:
- Km of the XET activity of XTH31 for tamarind xyloglucan cannot be estimated because a hyperbola is not obtained; Arabidopsis thaliana [Shi 2015b]
- Km: 0.6 mg/ml for kiwifruit xyloglucan; Actinidia deliciosa [Schröder 1998]
- Michaelis-Menten kinetics; Fragaria chiloensis, Fragaria vesca, Pinus radiata [Morales-Quintana 2020, Witasari 2019, Morales-Quintana 2019]
- Michaelis-Menten kinetics for AtXTH12, overviews; Arabidopsis thaliana [Maris 2011]
- Michaelis-Menten kinetics for AtXTH13, overviews; Arabidopsis thaliana [Maris 2011]
- classical hyperbolic Michaelis-Menten curve for XET in the case of XTH15; Arabidopsis thaliana [Shi 2015b]
- double sigmoidal kinetics of isozyme from cv. Fuping Jianshi fruits; Diospyros kaki [Han 2015a]
- kinetics of 1.6 mg/ml with xyloglucan, xyloglucan endotransglucosylase activity. Comparisons of kinetics of isozyme XTH15 and XTH31 from Arabidopsis thaliana, overview; Arabidopsis thaliana [Shi 2015a]
- kinetics of 2.9 mg/ml with xyloglucan, xyloglucan endotransglucosylase activity. Comparisons of kinetics of isozyme XTH15 and XTH31 from Arabidopsis thaliana, overview; Arabidopsis thaliana [Shi 2015a]
- purified AtXTH21 activity, Km: 0.6245 mg/ml; Arabidopsis thaliana [Liu 2007]
- recombinant TCH4 protein, Km: 0.62 mg/ml for nonfucosylated tamarind xyloglucan as donor, 1.8 mg/ml for fucosylated pea xyloglucan; Arabidopsis thaliana [Purugganan 1997, Rose 2002]
- 0.0003 mM for xyloglucan acceptor (At-XTH22, high MW xyloglucan); Arabidopsis thaliana [Rose 2002]
- 0.0003 mM for xyloglucan acceptor (recombinant TCH4 protein); Arabidopsis thaliana [Purugganan 1997]
- 0.005 mM for [Xylp(alpha1,6)]-Glcp(beta1,4)-[Xylp(alpha1,6)]-Glcp(beta1,4)-[Xylp(alpha1,6)]-Glcp(beta1,4)-Glcp (isoform XET4, using xyloglycan as donor substrate, at 30°C, in 50 mM ammonium acetate buffer pH 6.0); Hordeum vulgare [Vaaje-Kolstad 2010a]
- 0.005 mM for Xylalpha(1-6)Glcbeta(1-4)(Galbeta(1-2)Xylalpha(1-6))Glcbeta(1-4)(Galbeta(1-2)Xylalpha(1-6))Glcbeta(1-4)Glc-ol (isoenzyme XTR9); Arabidopsis thaliana [Campbell 1999]
- 0.0053 mM for [Xylp(alpha1,6)]-Glcp(beta1,4)-[Galp(beta1,2)-Xylp(alpha1,6)]-Glcp(beta1,4)-[Galp(beta1,2)-Xylp(alpha1,6)]-Glcp(beta1,4)-Glcp (isoform XET6, using xyloglycan as donor substrate, at 30°C, in 50 mM ammonium acetate buffer pH 6.0); Hordeum vulgare [Vaaje-Kolstad 2010a]
- 0.0085 mM for reduced xyloglucan-derived heptasaccharide (recombinant isozyme XET6, at 30°C in 100 mM sodium succinate buffer, pH 6.0, containing 5 mM CaCl2); Hordeum vulgare [Hrmova 2009]
- 0.0086 mM for [Xylp(alpha1,6)]-Glcp(beta1,4)-[Xylp(alpha1,6)]-Glcp(beta1,4)-[Galp(beta1,2)-Xylp(alpha1,6)]-Glcp(beta1,4)-Glcp (isoform XET6, using xyloglycan as donor substrate, at 30°C, in 50 mM ammonium acetate buffer pH 6.0); Hordeum vulgare [Vaaje-Kolstad 2010a]
- 0.0103 mM for [Xylp(alpha1,6)]-Glcp(beta1,4)-[Xylp(alpha1,6)]-Glcp(beta1,4)-[Xylp(alpha1,6)]-Glcp(beta1,4)-Glcp (isoform XET3, using xyloglycan as donor substrate, at 30°C, in 50 mM ammonium acetate buffer pH 6.0); Hordeum vulgare [Vaaje-Kolstad 2010a]
- 0.0106 mM for [Xylp(alpha1,6)]-Glcp(beta1,4)-[Xylp(alpha1,6)]-Glcp(beta1,4)-[Xylp(alpha1,6)]-Glcp(beta1,4)-Glcp (isoform XET6, using xyloglycan as donor substrate, at 30°C, in 50 mM ammonium acetate buffer pH 6.0); Hordeum vulgare [Vaaje-Kolstad 2010a]
- 0.0113 mM for [Xylp(alpha1,6)]-Glcp(beta1,4)-[Xylp(alpha1,6)]-Glcp(beta1,4)-[Galp(beta1,2)-Xylp(alpha1,6)]-Glcp(beta1,4)-Glcp (isoform XET3, using xyloglycan as donor substrate, at 30°C, in 50 mM ammonium acetate buffer pH 6.0); Hordeum vulgare [Vaaje-Kolstad 2010a]
- 0.016 mM for Xylalpha(1-6)Glcbeta(1-4)(Galbeta(1-2)Xylalpha(1-6))Glcbeta(1-4)(Galbeta(1-2)Xylalpha(1-6))Glcbeta(1-4)Glc-ol (isoenzyme M55a); Vigna radiata var. radiata [Steele 2000]
- 0.017 mM for rhodamin-conjugated Glc3-Xyl3-Gal2-glucitol (isozyme eXET, pH 5.5, 30°C); Tropaeolum majus [Sulova 2003b]
- 0.017 mM for Xylalpha(1-6)Glcbeta(1-4)(Galbeta(1-2)Xylalpha(1-6))Glcbeta(1-4)(Galbeta(1-2)Xylalpha(1-6))Glcbeta(1-4)Glc-ol (isoenzyme TCH4); Arabidopsis thaliana [Campbell 1999]
- 0.019 mM for Xylalpha(1-6)Glcbeta(1-4)(Galbeta(1-2)Xylalpha(1-6))Glcbeta(1-4)(Galbeta(1-2)Xylalpha(1-6))Glcbeta(1-4)Glc; Pisum sativum [Rose 2002]
- 0.0209 mM for alpha-D-Xyl-(1->6)-[alpha-D-Xyl-(1->6)-[alpha-D-Xyl-(1->6)-beta-D-Glc-(1->4)]-beta-D-Glc-(1->4)]-beta-D-Glc-(1->4)-D-Glc (pH 5.0, 37°C, recombinant enzyme); Pinus radiata [Morales-Quintana 2019]
- 0.0242 mM for [Xylp(alpha1,6)]-Glcp(beta1,4)-[Xylp(alpha1,6)]-Glcp(beta1,4)-[Galp(beta1,2)-Xylp(alpha1,6)]-Glcp(beta1,4)-Glcp (isoform XET4, using xyloglycan as donor substrate, at 30°C, in 50 mM ammonium acetate buffer pH 6.0); Hordeum vulgare [Vaaje-Kolstad 2010a]
- 0.028 mM for Xylalpha(1-6)Glcbeta(1-4)(Galbeta(1-2)Xylalpha(1-6))Glcbeta(1-4)(Galbeta(1-2)Xylalpha(1-6))Glcbeta(1-4)Glc-ol (isoenzyme M45); Vigna radiata var. radiata [Steele 2000]
- 0.029 mM for xyloglucan (recombinant enzyme, pH 5.5, 37°C); Fragaria chiloensis [Morales-Quintana 2020]
- 0.03 mM for Xylalpha(1-6)Glcbeta(1-4)(Galbeta(1-2)Xylalpha(1-6))Glcbeta(1-4)(Galbeta(1-2)Xylalpha(1-6))Glcbeta(1-4)Glc-ol (isoenzyme EXGT); Arabidopsis thaliana [Campbell 1999]
- 0.031 mM for XXXGol (xyloglucan endotransglucosylase activity, pH 5.5, 20°C); Arabidopsis thaliana [Shi 2015a]
- 0.031-0.035 mM for Xylalpha(1-6)Glcbeta(1-4)(Galbeta(1-2)Xylalpha(1-6))Glcbeta(1-4)(Galbeta(1-2)Xylalpha(1-6))Glcbeta(1-4)Glc-ol (isoenzymes M35a and M35b); Vigna radiata var. radiata [Steele 2000]
- 0.032 mM for Xylalpha(1-6)Glcbeta(1-4)(Galbeta(1-2)Xylalpha(1-6))Glcbeta(1-4)(Galbeta(1-2)Xylalpha(1-6))Glcbeta(1-4)Glc-ol (isoenzyme M55b); Vigna radiata var. radiata [Steele 2000]
- 0.033 mM for Xylalpha(1-6)Glcbeta(1-4)(Xylalpha(1-6))Glcbeta(1-4)(Xylalpha(1-6))Glcbeta(1-4)Glc; Pisum sativum [Rose 2002]
- 0.0386 mM for XXXG-ol (xyloglucan endotransglucosylase activity, pH 5.5, 20°C); Arabidopsis thaliana [Shi 2015a]
- 0.039 mM for [Xylp(alpha1,6)]-Glcp(beta1,4)-[Galp(beta1,2)-Xylp(alpha1,6)]-Glcp(beta1,4)-[Galp(beta1,2)-Xylp(alpha1,6)]-Glcp(beta1,4)-Glcp (isoform XET3, using xyloglycan as donor substrate, at 30°C, in 50 mM ammonium acetate buffer pH 6.0); Hordeum vulgare [Vaaje-Kolstad 2010a]
- 0.0399 mM for reduced xyloglucan-derived heptasaccharide (purified isozyme XET5, at 30°C in 100 mM sodium succinate buffer, pH 6.0, containing 5 mM CaCl2); Hordeum vulgare [Hrmova 2009]
- 0.04 mM for [Xylp(alpha1,6)]-Glcp(beta1,4)-[Galp(beta1,2)-Xylp(alpha1,6)]-Glcp(beta1,4)-[Galp(beta1,2)-Xylp(alpha1,6)]-Glcp(beta1,4)-Glcp (isoform XET4, using xyloglycan as donor substrate, at 30°C, in 50 mM ammonium acetate buffer pH 6.0); Hordeum vulgare [Vaaje-Kolstad 2010a]
- 0.04 mM for Xylalpha(1-6)Glcbeta(1-4)(Galbeta(1-2)Xylalpha(1-6))Glcbeta(1-4)(Galbeta(1-2)Xylalpha(1-6))Glcbeta(1-4)Glc-ol (isoenzyme Meri-5); Arabidopsis thaliana [Campbell 1999]
- 0.05 mM for Xyl(1-6)Glc(1-4)(Xyl(1-6))Glc(1-4)(Fuc-Gal-Xyl(1-6))Glc(1-4)Glc; Pisum sativum [Rose 2002]
- 0.05 mM for Xyl(1-6)Glc(1-4)(Xyl(1-6))Glc(1-4)(Fuc-Gal-Xyl(1-6))Glc(1-4)Glc (xyloglucan-derived nonasaccharide); Pisum sativum [Fry 1992]
- 0.062 mM for nonasaccharide XLLG-ol (pH 5.5, 25°C, recombinant N93S mutant enzyme); Populus tremula x Populus tremuloides [Kallas 2005]
- 0.071-0.082 mM for Xylalpha(1-6)Glcbeta(1-4)(Galbeta(1-2)Xylalpha(1-6))Glcbeta(1-4)(Galbeta(1-2)Xylalpha(1-6))Glcbeta(1-4)Glc-ol (isoenzymes C45a and C45b); Brassica oleracea [Steele 2000]
- 0.073 mM for Xylalpha(1-6)Glcbeta(1-4)(Galbeta(1-2)Xylalpha(1-6))Glcbeta(1-4)(Galbeta(1-2)Xylalpha(1-6))Glcbeta(1-4)Glc-ol (acceptor XLLG-ol, recombinant TCH4 protein); Arabidopsis thaliana [Purugganan 1997]
- 0.073 mM for Xylalpha(1-6)Glcbeta(1-4)(Galbeta(1-2)Xylalpha(1-6))Glcbeta(1-4)(Galbeta(1-2)Xylalpha(1-6))Glcbeta(1-4)Glc-ol (recombinant At-XTH22); Arabidopsis thaliana [Rose 2002]
- 0.075 mM for nonasaccharide XLLG-ol (pH 5.5, 25°C, recombinant wild-type enzyme); Populus tremula x Populus tremuloides [Kallas 2005]
- 0.1 mM for Xylalpha(1-6)Glcbeta(1-4)(Xylalpha(1-6))Glcbeta(1-4)(Xylalpha(1-6))Glcbeta(1-4)Glc-ol (reduced xyloglucan-derived heptasaccharide XXXG-ol, derived from kiwifruit xyloglucan); Actinidia deliciosa [Schröder 1998]
- 0.13 mM for Xylalpha(1-6)Glcbeta(1-4)(Galbeta(1-2)Xylalpha(1-6))Glcbeta(1-4)(Galbeta(1-2)Xylalpha(1-6))Glcbeta(1-4)Glc-ol (isoenzyme C30); Brassica oleracea [Steele 2000]
- 0.131 mM for rhodamin-conjugated Glc3-Xyl3-Gal2-glucitol (isozyme sXET, pH 5.5, 30°C); Tropaeolum majus [Sulova 2003b]
- 0.2 mM for Xyl(1-6)Glc(1-4)(Xyl(1-6))Glc(1-4)Glc; Pisum sativum [Rose 2002]
- 0.23 mM for Xylalpha(1-6)Glcbeta(1-4)(Xylalpha(1-6))Glcbeta(1-4)(Xylalpha(1-6))Glcbeta(1-4)Glcbeta(1-4)(Xylalpha(1-6))Glcbeta(1-4)(Xylalpha(1-6))Glcbeta(1-4)(Xylalpha(1-6))Glcbeta(1-4)Glc-ol (XXXGXXXG-ol); Populus alba [Takeda 1996]
- 0.32 mM for Xylalpha(1-6)Glcbeta(1-4)(Xylalpha(1-6))Glcbeta(1-4)(Xylalpha(1-6))Glcbeta(1-4)Glc-ol (XXXG-ol); Populus alba [Takeda 1996]
- 1.4 mM for xyloglucan (pH 5.5, 25°C, recombinant N93S mutant enzyme); Populus tremula x Populus tremuloides [Kallas 2005]
- 1.6 mM for donor Glc8-based xyloglucan oligosaccharide (recombinant isozyme XET6, at 30°C in 100 mM sodium succinate buffer, pH 6.0, containing 5 mM CaCl2); Hordeum vulgare [Hrmova 2009]
- 2.2 mM for xyloglucan (pH 5.5, 25°C, recombinant wild-type enzyme); Populus tremula x Populus tremuloides [Kallas 2005]

References:
[Fry 1992] Fry, S.C.; Smith, R.C.; Renwick, K.F.; Martin, D.J.; Hodge, S.K.; Matthews, K.J. Xyloglucan endotransglycosylase, a new wall-loosening enzyme activity from plants (1992), Biochem. J., 282, 821-828.
[Fry 1997] Fry, S.C. Novel "dot-blot" assays for glycosyltransferases and glycosylhydrolases: Optimization for xyloglucan endotransglycosylase (XET) activity (1997), Plant J., 11, 1141-1150.
[Catala 1997] Catala, C.; Rose, J.K.C.; Bennett, A.B. Auxin regulation and spatial localization of an endo-1,4-beta-D-glucanase and a xyloglucan endotransglycosylase in expanding tomato hypocotyls (1997), Plant J., 12, 417-426.
[Schröder 1998] Schröder, R.; Atkinson, R.G.; Langenkämper, G.; Redgwell, R.J. Biochemical and molecular characterisation of xyloglucan endotransglycosylase from ripe kiwifruit (1998), Planta, 204, 242-251.
[Purugganan 1997] Purugganan, M.M.; Braam, J.; Fry, S.C. The Arabidopsis TCH4 xyloglucan endotransglycosylase. Substrate specificity, pH optimum, and cold tolerance (1997), Plant Physiol., 115, 181-190.
[Potter 1993] Potter, I.; Fry, S.C. Xyloglucan endotransglycosylase activity in pea internodes. Effects of applied gibberellic acid (1993), Plant Physiol., 103, 235-241.
[Sulova 1995] Sulova, Z.; Lednicka, M.; Farkas, V. A colorimetric assay for xyloglucan-endotransglycosylase from germinating seeds (1995), Anal. Biochem., 229, 80-85.
[Takeda 1996] Takeda, T.; Mitsuishi, Y.; Sakai, F.; Hayashi, T. Xyloglucan endotransglycosylation in suspension-cultured poplar cells (1996), Biosci. Biotechnol. Biochem., 60, 1950-1955.
[Steele 2000] Steele, N.M.; Fry, S.C. Differences in catalytic properties between native isoenzymes of xyloglucan endotransglycosylase (XET) (2000), Phytochemistry, 54, 667-680.
[Campbell 1999] Campbell, P.; Braam, J. In vitro activities of four xyloglucan endotransglycosylases from Arabidopsis (1999), Plant J., 18, 371-382.
[Rose 2002] Rose, J.K.C.; Braam, J.; Fry, S.C.; Nishitani, K. The XTH family of enzymes involved in xyloglucan endotransglucosylation and endohydrolysis: Current perspectives and a new unifying nomenclature (2002), Plant Cell Physiol., 43, 1421-1435.
[Henriksson 2003] Henriksson, H.; Denman, S.E.; Campuzano, I.D.; Ademark, P.; Master, E.R.; Teeri, T.T.; Brumer, H. N-linked glycosylation of native and recombinant cauliflower xyloglucan endotransglycosylase 16A (2003), Biochem. J., 375, 61-73.
[Kallas 2005] Kallas, A.M.; Piens, K.; Denman, S.E.; Henriksson, H.; Faldt, J.; Johansson, P.; Brumer, H.; Teeri, T.T. Enzymatic properties of native and deglycosylated hybrid aspen (Populus tremulaxtremuloides) xyloglucan endotransglycosylase 16A expressed in Pichia pastoris (2005), Biochem. J., 390, 105-113.
[Kaku 2004] Kaku, T.; Tabuchi, A.; Wakabayashi, K.; Hoson, T. Xyloglucan oligosaccharides cause cell wall loosening by enhancing xyloglucan endotransglucosylase/hydrolase activity in azuki bean epicotyls (2004), Plant Cell Physiol., 45, 77-82.
[Yokoyama 2004] Yokoyama, R.; Rose, J.K.; Nishitani, K. A surprising diversity and abundance of xyloglucan endotransglucosylase/hydrolases in rice. Classification and expression analysis (2004), Plant Physiol., 134, 1088-1099.
[Sulova 2003b] Sulova, Z.; Baran, R.; Farkas, V. Divergent modes of action on xyloglucan of two isoenzymes of xyloglucan endo-transglycosylase from Tropaeolum majus (2003), Plant Physiol. Biochem., 41, 431-437.
[Farkas 2005] Farkas, V.; Ait-Mohand, F.; Stratilova, E. Sensitive detection of transglycosylating activity of xyloglucan endotransglycosylase/hydrolase (XTH) after isoelectric focusing in polyacrylamide gels (2005), Plant Physiol. Biochem., 43, 431-435.
[Takeda 2004] Takeda, T.; Fry, S.C. Control of xyloglucan endotransglucosylase activity by salts and anionic polymers (2004), Planta, 219, 722-732.
[Hrmova 2007] Hrmova, M.; Farkas, V.; Lahnstein, J.; Fincher, G.B. A Barley xyloglucan xyloglucosyl transferase covalently links xyloglucan, cellulosic substrates, and (1,3;1,4)-beta-D-glucans (2007), J. Biol. Chem., 282, 12951-12962.
[Toikkanen 2007] Toikkanen, J.H.; Niku-Paavola, M.L.; Bailey, M.; Immanen, J.; Rintala, E.; Elomaa, P.; Helariutta, Y.; Teeri, T.H.; Fagerstroem, R. Expression of xyloglucan endotransglycosylases of Gerbera hybrida and Betula pendula in Pichia pastoris (2007), J. Biotechnol., 130, 161-170.
[Miedes 2007] Miedes, E.; Lorences, E.P. The implication of xyloglucan endotransglucosylase/hydrolase (XTHs) in tomato fruit infection by Penicillium expansum Link. A (2007), J. Agric. Food Chem., 55, 9021-9026.
[Genovesi 2008] Genovesi, V.; Fornale, S.; Fry, S.C.; Ruel, K.; Ferrer, P.; Encina, A.; Sonbol, F.M.; Bosch, J.; Puigdomenech, P.; Rigau, J.; Caparros-Ruiz, D. ZmXTH1, a new xyloglucan endotransglucosylase/hydrolase in maize, affects cell wall structure and composition in Arabidopsis thaliana (2008), J. Exp. Bot., 59, 875-889.
[Liu 2007] Liu, Y.B.; Lu, S.M.; Zhang, J.F.; Liu, S.; Lu, Y.T. A xyloglucan endotransglucosylase/hydrolase involves in growth of primary root and alters the deposition of cellulose in Arabidopsis (2007), Planta, 226, 1547-1560.
[Song 2007] Song, L.; Wang, Y.; Lu, W.; Wu, G.; Jiang, Y.; Gao, H. Differential expressions of expansin and xyloglucan endotransglucosylase genes by adenosine triphosphate of cut carnation flowers during senescence (2007), Int. J. Agric. Res., 2, 945-951.
[Feng 2008] Feng, H.; Zhong, Y.; Xie, H.; Chen, J.; Li, J.; Lu, W. Differential expression and regulation of longan XET genes in relation to fruit growth (2008), Plant Sci., 174, 32-37.
[Vaaje-Kolstad 2010a] Vaaje-Kolstad, G.; Farkas, V.; Fincher, G.B.; Hrmova, M. Barley xyloglucan xyloglucosyl transferases bind xyloglucan-derived oligosaccharides in their acceptor-binding regions in multiple conformational states (2010), Arch. Biochem. Biophys., 496, 61-68.
[Hrmova 2009] Hrmova, M.; Farkas, V.; Harvey, A.J.; Lahnstein, J.; Wischmann, B.; Kaewthai, N.; Ezcurra, I.; Teeri, T.T.; Fincher, G.B. Substrate specificity and catalytic mechanism of a xyloglucan xyloglucosyl transferase HvXET6 from barley (Hordeum vulgare L.) (2009), FEBS J., 276, 437-456.
[Stratilova 2010] Stratilova, E.; Ait-Mohand, F.; Rehulka, P.; Garajova, S.; Flodrova, D.; Rehulkova, H.; Farkas, V. Xyloglucan endotransglycosylases (XETs) from germinating nasturtium (Tropaeolum majus) seeds: Isolation and characterization of the major form (2010), Plant Physiol. Biochem., 48, 207-215.
[Maris 2011] Maris, A.; Kaewthai, N.; Ekloef, J.M.; Miller, J.G.; Brumer, H.; Fry, S.C.; Verbelen, J.P.; Vissenberg, K. Differences in enzymic properties of five recombinant xyloglucan endotransglucosylase/hydrolase (XTH) proteins of Arabidopsis thaliana (2011), J. Exp. Bot., 62, 261-271.
[Shi 2015a] Shi, Y.Z.; Zhu, X.F.; Miller, J.G.; Gregson, T.; Zheng, S.J.; Fry, S.C. Distinct catalytic capacities of two aluminium-repressed Arabidopsis thaliana xyloglucan endotransglucosylase/hydrolases, XTH15 and XTH31, heterologously produced in Pichia (2015), Phytochemistry, 112, 160-169.
[Chormova 2015] Chormova, D.; Franková, L.; Defries, A.; Cutler, S.; Fry, S. Discovery of small molecule inhibitors of xyloglucan endotransglucosylase (XET) activity by high-throughput screening (2015), Phytochemistry, 117, 220-236.
[Han 2015a] Han, Y.; Zhu, Q.; Zhang, Z.; Meng, K.; Hou, Y.; Ban, Q.; Suo, J.; Rao, J. Analysis of xyloglucan endotransglycosylase/hydrolase (XTH) genes and diverse roles of isoenzymes during persimmon fruit development and postharvest softening (2015), PLoS ONE, 10, e0123668.
[Sharples 2017] Sharples, S.C.; Nguyen-Phan, T.C.; Fry, S.C. Xyloglucan endotransglucosylase/hydrolases (XTHs) are inactivated by binding to glass and cellulosic surfaces, and released in active form by a heat-stable polymer from cauliflower florets (2017), J. Plant Physiol., 218, 135-143 .
[Shi 2015b] Shi, Y.; Zhu, X.; Miller, J.; Gregson, T.; Zheng, S.; Fry, S. Distinct catalytic capacities of two aluminium-repressed Arabidopsis thaliana xyloglucan endotransglucosylase/hydrolases, XTH15 and XTH31, heterologously produced in Pichia (2015), Phytochemistry, 112, 160-169 .
[Olsen 2017] Olsen, S.; Krause, K. Activity of xyloglucan endotransglucosylases/hydrolases suggests a role during host invasion by the parasitic plant Cuscuta reflexa (2017), PLoS ONE, 12, e0176754 .
[Nguyen-Phan 2019] Nguyen-Phan, T.C.; Fry, S.C. Functional and chemical characterization of XAF a heat-stable plant polymer that activates xyloglucan endotransglucosylase/hydrolase (XTH) (2019), Ann. Bot., 124, 131-148 .
[Morales-Quintana 2020] Morales-Quintana, L.; Beltran, D.; Mendez-Yanez, A.; Valenzuela-Riffo, F.; Herrera, R.; Moya-Leon, M.A. Characterization of FcXTH2, a novel xyloglucan endotransglycosylase/hydrolase enzyme of chilean strawberry with hydrolase activity (2020), Int. J. Mol. Sci., 21, 3380 .
[Yan 2019] Yan, J.; Huang, Y.; He, H.; Han, T.; Di, P.; Sechet, J.; Fang, L.; Liang, Y.; Scheller, H.; Mortimer, J.; Ni, L.; Jiang, M.; Hou, X.; Zhang, A.; Zhang, J. Xyloglucan endotransglucosylase-hydrolase30 negatively affects salt tolerance in Arabidopsis (2019), J. Exp. Bot., 70, 5495-5506 .
[Witasari 2019] Witasari, L.D.; Huang, F.C.; Hoffmann, T.; Rozhon, W.; Fry, S.C.; Schwab, W. Higher expression of the strawberry xyloglucan endotransglucosylase/hydrolase genes FvXTH9 and FvXTH6 accelerates fruit ripening (2019), Plant J., 100, 1237-1253 .
[Morales-Quintana 2019] Morales-Quintana, L.; Carrasco-Orellana, C.; Beltran, D.; Moya-Leon, M.A.; Herrera, R. Molecular insights of a xyloglucan endo-transglycosylase/hydrolase of radiata pine (PrXTH1) expressed in response to inclination kinetics and computational study (2019), Plant Physiol. Biochem., 136, 155-161 .